Curated chemical-gene interactions, Comparative Toxicogenomics Database
Organism: Rattus norvegicus

The compound results in increased expression of protein:
- Hmox1, Nos3 (PMID 17541025)

The compound results in increased activity of protein:
- Hmox1 (PMID 17541025)

The compound results in increased expression of mRNA:
- Hmox1 (PMID 17541025)

The compound results in increased phosphorylation of protein:
- Vasp (PMID 15331769)

Interactions in context:
- ALDH2 protein affects the metabolism of and results in increased activity of the compound (PMID 15331769)
- Benomyl inhibits the reaction [the compound results in increased phosphorylation of VASP protein] (PMID 15331769)

Compound: Pentaerythritol Tetranitrate (MeSH D010417)
